DNA polymerase epsilon (DNA polymerase epsilon [nucleoplasm])
Signalling relations curated in SPIKE. Organism: Homo sapiens.
Generated from Reactome DNA_polymerase_epsilon__nucleoplasm_1

- Complex with members: POLE, POLE2, POLE3, POLE4
- Upstream: CTF18-RFC activates (+) DNA polymerase epsilon by physical interaction, acting on POLE3 [Ogi 2010, PMID 20227374]
- Downstream: DNA polymerase epsilon activates (+) the regulation of End of the repair process by SSB by mrna stability, acting on SSB [McCullough 1999, PMID 10872450]
- Interacts with: LP-BER [PMID 10559260]; PCNA [PMID 12711691]